Pathway: protein lipoylation via endogenous pathway
Organism: Zea mays (Maize)

Class: Protein modification

Sub-pathway: protein N(6)-(lipoyl)lysine from octanoyl-[acyl-carrier-protein]
Step 2 of 2: Lipoyl synthase, mitochondrial, gene LIP1, UniProt B8A031, EC 2.8.1.8
  [[Fe-S] cluster scaffold protein carrying a second [4Fe-4S](2+) cluster] + N(6)-octanoyl-L-lysyl-[protein] + 2 oxidized [2Fe-2S]-[ferredoxin] + 2 S-adenosyl-L-methionine + 4 H(+) = [[Fe-S] cluster scaffold protein] + N(6)-[(R)-dihydrolipoyl]-L-lysyl-[protein] + 4 Fe(3+) + 2 hydrogen sulfide + 2 5'-deoxyadenosine + 2 L-methionine + 2 reduced [2Fe-2S]-[ferredoxin] [RHEA:16585]
  Cofactors: [4Fe-4S] cluster
  Location: Mitochondrion
  Function: Catalyzes the radical-mediated insertion of two sulfur atoms into the C-6 and C-8 positions of the octanoyl moiety bound to the lipoyl domains of lipoate-dependent enzymes, thereby converting the octanoylated domains into lipoylated derivatives.
  Evidence for the pathway: by sequence model
Step 2 of 2: Lipoyl synthase 1, chloroplastic, gene LIP1P-1, UniProt B6TN12, EC 2.8.1.8
  [[Fe-S] cluster scaffold protein carrying a second [4Fe-4S](2+) cluster] + N(6)-octanoyl-L-lysyl-[protein] + 2 oxidized [2Fe-2S]-[ferredoxin] + 2 S-adenosyl-L-methionine + 4 H(+) = [[Fe-S] cluster scaffold protein] + N(6)-[(R)-dihydrolipoyl]-L-lysyl-[protein] + 4 Fe(3+) + 2 hydrogen sulfide + 2 5'-deoxyadenosine + 2 L-methionine + 2 reduced [2Fe-2S]-[ferredoxin] [RHEA:16585]
  Cofactors: [4Fe-4S] cluster
  Location: Plastid, chloroplast
  Evidence for the pathway: by sequence model
Step 2 of 2: Lipoyl synthase 2, chloroplastic, gene LIP1P-2, UniProt C0PN26, EC 2.8.1.8
  [[Fe-S] cluster scaffold protein carrying a second [4Fe-4S](2+) cluster] + N(6)-octanoyl-L-lysyl-[protein] + 2 oxidized [2Fe-2S]-[ferredoxin] + 2 S-adenosyl-L-methionine + 4 H(+) = [[Fe-S] cluster scaffold protein] + N(6)-[(R)-dihydrolipoyl]-L-lysyl-[protein] + 4 Fe(3+) + 2 hydrogen sulfide + 2 5'-deoxyadenosine + 2 L-methionine + 2 reduced [2Fe-2S]-[ferredoxin] [RHEA:16585]
  Cofactors: [4Fe-4S] cluster
  Location: Plastid, chloroplast
  Evidence for the pathway: by sequence model
